Type: protein
Organism: Homo sapiens

Targets:
- [this protein] up-regulates BCL10 by binding. PMID 12356734
- [this protein] up-regulates MALT1 by binding. PMID 20685844
- [this protein] is a component of CBM (complex). PMID 15122200

Regulator: CARD11
Identifier: Q9BXL7
Protein name: Caspase recruitment domain-containing protein 11